A lipid-related gene of Arabidopsis thaliana (LIPID MAPS Proteome Database).

Summary: Encodes a homolog of the animal sialyltransferases but sialyltransferase activity was not detected (Plant Biology 2009, 11:284). Located in the Golgi apparatus.
GO function: sialyltransferase activity (IEA)
GO process: protein glycosylation (IEA)
Domains: Glycosyl transferase, family 29

The entry described above is AT3G48820, sialyltransferase-like protein (Arabidopsis thaliana).